Gibberellin (cpd01172) in ModelSEED biochemistry

formula C19H21O6, charge -1, mass 345.0; SMILES C=C1C[C@]23C[C@@]1(O)CC[C@H]2[C@@]12C=C[C@H](O)[C@](C)(C(=O)O1)[C@H]2[C@@H]3C(=O)[O-]; InChIKey IXORZMNAPKEEDV-SNTJWBGVSA-M

Synonyms: GA3; Gibberellic acid; Gibberellin A3; gibberellic acid; gibberellin A3

KEGG C01699; MetaCyc GIBBERELLIN

Formed in:
- Gibberellin A5 => Gibberellin (rxn04220, EC 1.14.11.-)
- Gibberellin A7 <=> Gibberellin (rxn04469)
- NADPH + O2 + H+ + Gibberellin A7 => H2O + NADP + Gibberellin (rxn24333, EC 1.14.11.-)
- O2 + Gibberellin A7 + Reduced flavin <=> H2O + H+ + Gibberellin + Flavin (rxn45435)
- O2 + 2-Oxoglutarate + Gibberellin A5 => CO2 + Succinate + Gibberellin (rxn45738)
Consumed in:
- UDP-glucose + Gibberellin <=> UDP + H+ + Gibberellin 2-O-beta-D-glucoside (rxn02614, EC 2.4.1.176)
- Gibberellin + UDP-GLUCOSE <=> UDP + H+ + Gibberellin 2-O-beta-D-glucoside (rxn19773, EC 2.4.1.176)
- UDP-glucose + Gibberellin + Donor-H2 <=> UDP + H+ + Gibberellin 2-O-beta-D-glucoside + Acceptor (rxn43757, EC 2.4.1.176)